Drug: Mesuprine hydrochloride (USAN)
KEGG drug D04949

[Properties]
* Formula: C19H26N2O5S. HCl
* Exact mass: 430.1329
* Mol weight: 430.95

[Efficacy]
* Smooth muscle relaxant, Vasodilator

[Cross-references]
* CAS: 7660-71-1
* PubChem: 47206695
* LigandBox: D04949
